Curated chemical-gene interactions, Comparative Toxicogenomics Database
Organism: Homo sapiens

The compound results in increased expression of mRNA:
- MIR17, MIR181A1, MIR23A, MIR23B, MIR27A, MIR30C2, MIR34A, MIR92A1 (PMID 34655286)

The compound results in decreased expression of mRNA:
- MIR122, MIR146A, MIR181B1, MIR19A (PMID 34655286)

The compound results in decreased activity of protein:
- CAT (PMID 34655286)

Interactions in context:
- the compound results in increased expression of and affects the localization of RELA protein (PMID 34655286)

Effects on cell and tissue processes:
- the compound results in increased glutathione metabolic process, in Hep G2 Cells (PMID 34655286)
- [the compound results in increased glutathione metabolic process] which results in decreased abundance of Glutathione, in Hep G2 Cells (PMID 34655286)
- the compound results in increased lipid oxidation, in Hep G2 Cells (PMID 34655286)
- [the compound results in increased lipid oxidation] which results in increased abundance of Malondialdehyde, in Hep G2 Cells (PMID 34655286)
- the compound results in decreased mitochondrial membrane organization, in Hep G2 Cells (PMID 34655286)
- the compound results in increased positive regulation of protein localization to nucleus, in Hep G2 Cells (PMID 34655286)
- [the compound results in increased positive regulation of protein localization to nucleus] which affects the localization of RELA protein, in Hep G2 Cells (PMID 34655286)
- the compound results in increased positive regulation of protein oxidation, in Hep G2 Cells (PMID 34655286)
- [the compound results in increased positive regulation of protein oxidation] which results in increased oxidation of Phycoerythrin, in Hep G2 Cells (PMID 34655286)

Compound: alpha-solanine (MeSH C514919)
